Regulation of macrophage and neutrophil differentiation enabled by ptpn6 Drer
GO-CAM causal activity model. Organism: Danio rerio.
Gene products: ptpn6

Activities:
1. activity of ptpn6 [mutant phenotype: PMID 36645087]
   is causally upstream of or within regulation of macrophage differentiation [mutant phenotype: PMID 36645087]

2. activity of ptpn6 [mutant phenotype: PMID 36645087]
   is causally upstream of or within regulation of neutrophil differentiation [mutant phenotype: PMID 36645087]

3. activity of ptpn6 [mutant phenotype: PMID 36645087]
   is causally upstream of or within regulation of hematopoietic stem cell proliferation [mutant phenotype: PMID 36645087]

4. activity of ptpn6 [mutant phenotype: PMID 36645087]
   is causally upstream of or within regulation of neutrophil migration [mutant phenotype: PMID 36645087]

5. activity of ptpn6 [mutant phenotype: PMID 36645087]
   is causally upstream of or within regulation of macrophage migration [mutant phenotype: PMID 36645087]
Other statements:
- molecular_function
- ptpn6
- regulation of neutrophil differentiation